T-box(Trp) regulon
Clostridium difficile 630, RegPrecise 3

Biological process: Amino acid metabolism
Effector: Trp-tRNA
Regulator family: RF00230
Regulog: T-box(Trp) - Clostridiaceae
Regulator type: RNA regulatory element
Size: 3 genes in 2 operons
Method: comparative genomics reconstruction; positions are relative to the first gene's start codon

Regulated operons:
Operon mtnN-trpS
  Element: ATTAAATCCTGAGAT... at -284 (score 86.8)
  mtnN (CD2611): 5'-methylthioadenosine nucleosidase (EC 3.2.2.16) / S-adenosylhomocysteine nucleosidase (EC 3.2.2.9)
  trpS (CD2610): Tryptophanyl-tRNA synthetase (EC 6.1.1.2) ## proteobacterial type
Operon trpP
  Element: ATTAAATCCTATGAC... at -415 (score 87.4)
  trpP (CD1988): Substrate-specific component TrpP of tryptophan ECF transporter
